Reaction catalysed:
- 2 Fe(III)-[cytochrome b5] + NADH = 2 Fe(II)-[cytochrome b5] + NAD(+) + H(+)
Rhea reactions: 2 Fe(III)-[cytochrome b5] + NADH = 2 Fe(II)-[cytochrome b5] + NAD(+) + H(+) (RHEA:46680)
Cofactors recorded on its proteins: FAD (89)
Pathways recorded on its proteins:
- Protein modification; peptidyl-diphthamide biosynthesis (30)

Swiss-Prot proteins (89 in 46 organisms):
- Arabidopsis thaliana (Mouse-ear cress): CBR1 (Q9ZNT1), CBR2 (P83291)
- Aspergillus clavatus (strain ATCC 1007 / CBS 513.65 / DSM 816 / NCTC 3887 / NRRL 1 / QM 1276 / 107): mcr1 (A1CRK9), cbr1 (A1C7E9)
- Aspergillus fischeri (strain ATCC 1020 / DSM 3700 / CBS 544.65 / FGSC A1164 / JCM 1740 / NRRL 181 / WB 181) (Neosartorya fischeri): mcr1 (A1D4H0), cbr1 (A1DHW1)
- Aspergillus fumigatus (strain ATCC MYA-4609 / CBS 101355 / FGSC A1100 / Af293) (Neosartorya fumigata): mcr1 (Q4WJW8), cbr1 (Q4X0B5)
- Aspergillus nidulans (strain FGSC A4 / ATCC 38163 / CBS 112.46 / NRRL 194 / M139) (Emericella nidulans): mcr1 (Q5BG98), cbr1 (Q5AZB4)
- Aspergillus niger (strain ATCC MYA-4892 / CBS 513.88 / FGSC A1513): mcr1 (A2Q898), cbr1 (A2QCV4)
- Aspergillus oryzae (strain ATCC 42149 / RIB 40) (Yellow koji mold): mcr1 (Q2UKB8), cbr1 (Q2UFN3)
- Aspergillus terreus (strain NIH 2624 / FGSC A1156): mcr1 (Q0CRD8), cbr1 (Q0CY37)
- Bos taurus (Bovine): CYB5R1 (Q3MHW9), CYB5R3 (P07514), CYB5R4 (Q32LH7)
- Botrytis cinerea (strain B05.10) (Noble rot fungus) (Botryotinia fuckeliana): mcr1 (A6SI59)
- Candida albicans (strain SC5314 / ATCC MYA-2876) (Yeast): MCR1 (Q59M70), CBR1 (Q59P03)
- Candida glabrata (strain ATCC 2001 / BCRC 20586 / JCM 3761 / NBRC 0622 / NRRL Y-65 / CBS 138) (Yeast) (Nakaseomyces glabratus): MCR1 (Q6FUX5), CBR1 (Q6FLT3)
- Canis lupus familiaris (Dog) (Canis familiaris): CYB5R3 (Q0X0E5)
- Chaetomium globosum (strain ATCC 6205 / CBS 148.51 / DSM 1962 / NBRC 6347 / NRRL 1970) (Soil fungus): MCR1 (Q2HG02)
- Coccidioides immitis (strain RS) (Valley fever fungus): MCR1 (Q1DXN1), CBR1 (Q1DWN4)
- Cryptococcus deneoformans (strain B-3501A) (Cryptococcus neoformans var. neoformans serotype D): CBR1 (P0CP15)
- Cryptococcus deneoformans (strain JEC21 / ATCC MYA-565) (Cryptococcus neoformans var. neoformans serotype D): CBR1 (P0CP14)
- Danio rerio (Zebrafish) (Brachydanio rerio): cyb5r2 (Q0P487), cyb5r4 (Q502I6)
- Debaryomyces hansenii (strain ATCC 36239 / CBS 767 / BCRC 21394 / JCM 1990 / NBRC 0083 / IGC 2968) (Yeast) (Torulaspora hansenii): MCR1 (Q6BQ54), CBR1 (Q6BUX2)
- Dictyostelium discoideum (Social amoeba): cyb5r1 (Q54NC1)
- Eremothecium gossypii (strain ATCC 10895 / CBS 109.51 / FGSC 9923 / NRRL Y-1056) (Yeast) (Ashbya gossypii): MCR1 (Q75C62), CBR1 (Q75AL4)
- Gallus gallus (Chicken): CYB5R2 (Q5ZHX7)
- Histoplasma mississippiense (Darling's disease fungus): MCR1 (A6R1T7), CBR1 (A6R2K7)
- Homo sapiens (Human): CYB5R1 (Q9UHQ9), CYB5R2 (Q6BCY4), CYB5R3 (P00387), CYB5R4 (Q7L1T6), CYB5RL (Q6IPT4)
- Kluyveromyces lactis (strain ATCC 8585 / CBS 2359 / DSM 70799 / NBRC 1267 / NRRL Y-1140 / WM37) (Yeast) (Candida sphaerica): MCR1 (Q6CS27), CBR1 (Q6CID0)
- Laccaria bicolor (strain S238N-H82 / ATCC MYA-4686) (Bicoloured deceiver) (Laccaria laccata var. bicolor): MCR1.1 (B0CQN7)
- Lodderomyces elongisporus (strain ATCC 11503 / CBS 2605 / JCM 1781 / NBRC 1676 / NRRL YB-4239) (Yeast) (Saccharomyces elongisporus): MCR1 (A5E5C5), CBR1 (A5E7U2)
- Macaca fascicularis (Crab-eating macaque) (Cynomolgus monkey): CYB5R3 (Q60HG4)
- Meyerozyma guilliermondii (strain ATCC 6260 / CBS 566 / DSM 6381 / JCM 1539 / NBRC 10279 / NRRL Y-324) (Yeast) (Candida guilliermondii): MCR1 (A5DQE4), CBR1 (A5DQ25)
- Mortierella alpina (Oleaginous fungus) (Mortierella renispora): CBR1 (Q9UR35)
- Mus musculus (Mouse): Cyb5r1 (Q9DB73), Cyb5r2 (Q3KNK3), Cyb5r3 (Q9DCN2), Cyb5r4 (Q3TDX8), Cyb5rl (B1AS42)
- Mycosarcoma maydis (Corn smut fungus) (Ustilago maydis): MCR1 (Q4P7Y8), CBR1 (Q4PGW7)
- Neurospora crassa (strain ATCC 24698 / 74-OR23-1A / CBS 708.71 / DSM 1257 / FGSC 987): mcr-1 (Q7SFY2), cbr1 (Q7RXL1)
- Parastagonospora nodorum (strain SN15 / ATCC MYA-4574 / FGSC 10173) (Glume blotch fungus) (Phaeosphaeria nodorum): MCR1 (Q0U9W5), CBR1 (Q0UEY4)
- Pyricularia oryzae (strain 70-15 / ATCC MYA-4617 / FGSC 8958) (Rice blast fungus) (Magnaporthe oryzae): MCR1 (A4QR21), CBR1 (A4R935)
- Rattus norvegicus (Rat): Cyb5r1 (Q5EB81), Cyb5r2 (Q6AY12), Cyb5r3 (P20070), Cyb5r4 (Q68EJ0)
- Saccharomyces cerevisiae (strain ATCC 204508 / S288c) (Baker's yeast): MCR1 (P36060), CBR1 (P38626), PGA3 (Q12746)
- Saccharomyces cerevisiae (strain YJM789) (Baker's yeast): MCR1 (A6ZZH2), CBR1 (A6ZVM6)
- Scheffersomyces stipitis (strain ATCC 58785 / CBS 6054 / NBRC 10063 / NRRL Y-11545) (Yeast) (Pichia stipitis): MCR1 (A3LT66), CBR1 (A3GF86)
- Schizosaccharomyces pombe (strain 972 / ATCC 24843) (Fission yeast): cbr1 (O74557)
- Sclerotinia sclerotiorum (strain ATCC 18683 / 1980 / Ss-1) (White mold) (Whetzelinia sclerotiorum): mcr1 (A7EKT5)
- Sus scrofa (Pig): CYB5R3 (P83686)
- Vanderwaltozyma polyspora (strain ATCC 22028 / DSM 70294 / BCRC 21397 / CBS 2163 / NBRC 10782 / NRRL Y-8283 / UCD 57-17) (Kluyveromyces polysporus): MCR1A (A7THS1), MCR1B (A7TM72), CBR1 (A7TNL7)
- Xenopus laevis (African clawed frog): cyb5r2 (Q5PQA4)
- Xenopus tropicalis (Western clawed frog) (Silurana tropicalis): cyb5r2 (Q5BJ68), cyb5r4 (Q28CZ9)
- Yarrowia lipolytica (strain CLIB 122 / E 150) (Yeast) (Candida lipolytica): MCR1 (Q6C9G8), CBR1 (Q6CA86)

This is EC 1.6.2.2, cytochrome-b5 reductase.
Class: Oxidoreductases (EC 1.-.-.-) > Acting on NADH or NADPH (EC 1.6.-.-) > With a heme protein as acceptor (EC 1.6.2.-)
